Pathway figure: Functional Insights into Protein Kinase A (PKA) Signaling from C. elegans
Paper: Functional Insights into Protein Kinase A (PKA) Signaling from C. elegans. Fereshteh Sadeghian, et al. Life (Basel). 2022 Nov;12(11):1878. PMC9692727, F3
Candidate Caenorhabditis elegans genes, from OCR of the figure and alias matching: kin-1, atgl-1, lid-1

Caption: Schematic representation of fasting-induced lipolysis model via the cAMP pathway. Food deprivation increases cAMP and activates PKA. PKA-C activates the adipose triglyceride lipase ATGL-1, which then forms a liquid droplet with lipid droplet protein LID-1, which leads to lipid hydrolysis. Adapted with permission from [], 2022, American Society for Microbiology. Created with BioRender.com (accessed on 23 October 2022).
